Type: protein
Organism: Homo sapiens

Targets:
- [this protein] is a component of BCR-Dk (complex). PMID 32323266
- [this protein] is a component of BCR-Dl (complex). PMID 32323266
- [this protein] is a component of BCR-Mk (complex). PMID 32323266
- [this protein] is a component of BCR-Ml (complex). PMID 32323266
- [this protein] represses the expression of BCL2L1 by transcriptional regulation (indirect). PMID 12324477

Regulator: CD79A
Identifier: P11912
Protein name: B-cell antigen receptor complex-associated protein alpha chain